Glyoxylate cycle in Variovorax paradoxus (strain S110)

Class: Carbohydrate metabolism

Sub-pathway: (S)-malate from isocitrate
Step 2 of 2: Malate synthase G, gene glcB (Vapar_0452), UniProt C5CJB5, EC 2.3.3.9
  glyoxylate + acetyl-CoA + H2O = (S)-malate + CoA + H(+) [RHEA:18181]
  Cofactors: Mg(2+)
  Location: Cytoplasm
  Function: Involved in the glycolate utilization. Catalyzes the condensation and subsequent hydrolysis of acetyl-coenzyme A (acetyl-CoA) and glyoxylate to form malate and CoA.
  Evidence for the pathway: by sequence model
